Organism: Gloeobacter violaceus (strain ATCC 29082 / PCC 7421)

Member: N-acetylmuramic acid 6-phosphate etherase, gene murQ (glr4012), UniProt Q7NE68, EC 4.2.1.126
  N-acetyl-D-muramate 6-phosphate + H2O = N-acetyl-D-glucosamine 6-phosphate + (R)-lactate [RHEA:26410]
  Evidence for the pathway: by sequence model

Pathway: N-acetylmuramate degradation (amino-sugar metabolism) in Gloeobacter violaceus (strain ATCC 29082 / PCC 7421).
